Multidrug resistance, efflux pump AbcA
KEGG module M00700
Class: Signature modules > Gene set > Drug resistance

[Required orthologs, block by block]
(1) MarR family transcriptional regulator, multiple gene regulator MgrA (mgrA, K18906) or GntR family transcriptional regulator, regulator for abcA and norABC (norG, K18907)
(2) ATP-binding cassette, subfamily B, bacterial AbcA/BmrA (abcA, bmrA, K18104)

[Logical definition]
(K18906,K18907) K18104

[Comment]
- Resistance mechanism: limitation of drug accumulation as a result of active drug efflux

[References]
- Truong-Bolduc QC and Hooper DC. The transcriptional regulators NorG and MgrA modulate resistance to both quinolones and beta-lactams in Staphylococcus aureus. J Bacteriol 189:2996-3005 (2007) doi:10.1128/JB.01819-06
- Villet RA et al. Regulation of expression of abcA and its response to environmental conditions. J Bacteriol 196:1532-9 (2014) doi:10.1128/JB.01406-13
- Fernandez L and Hancock RE. Adaptive and mutational resistance: role of porins and efflux pumps in drug resistance. Clin Microbiol Rev 25:661-81 (2012) doi:10.1128/CMR.00043-12
